Organism: Leuconostoc mesenteroides subsp. mesenteroides ATCC 8293
Source: RegPrecise 3
Regulator type: RNA regulatory element
Size: 1 genes in 1 operons
Method: comparative genomics reconstruction; positions are relative to the first gene's start codon

Regulated operons:
- metK. Element: ACAGCTATCAAGAGT... at -231 (score 35.5). Genes: metK (LEUM_1697): S-adenosylmethionine synthetase (EC 2.5.1.6).

Regulon: SAM regulon
Biological process: Methionine biosynthesis
Effector: S-adenosylmethionine
Regulator family: RF00162
Regulog: SAM - Lactobacillaceae
